Ubg
Organism: Mus musculus

Receptors in cell-cell communication lists:
- Acvr1 (Activin receptor type-1): listed by Cain 2020
- Agtr1a (Type-1 angiotensin II receptor A): listed by Cain 2020
- Bmpr1b (Bone morphogenetic protein receptor type-1B): listed by Cain 2020
- Egfr (Epidermal growth factor receptor): listed by Cain 2020
- Erbb2 (Receptor tyrosine-protein kinase erbB-2): listed by Cain 2020
- Fshr (Follicle-stimulating hormone receptor): listed by Cain 2020
- Notch1 (Neurogenic locus notch homolog protein 1): listed by Cain 2020
- Tgfbr1 (TGF-beta receptor type-1): listed by Cain 2020
- Tgfbr2 (TGF-beta receptor type-2): listed by Cain 2020